A KEGG ortholog group

Functional classification:
KEGG Orthology (KO) > Not Included in Pathway or Brite > Unclassified: genetic information processing > Viral proteins

Name of this ortholog: Staphylococcus phage HNH endonuclease
KEGG ortholog K27458
